# C5a-C8y:O5a+S2a+*+*-*+*+C8x+C8x:C2b-C2b
KEGG reaction class RC02855 (atom-type changes at the reaction centre, the different atoms and the matched atoms)

[Substrate-product pairs]
* p-Coumaroyl-CoA / Resveratrol
* Cinnamoyl-CoA / Pinosylvin

[Reactions]
* 3 Malonyl-CoA + p-Coumaroyl-CoA <=> 4 CoA + Resveratrol + 4 CO2 (R01614)
* 3 Malonyl-CoA + Cinnamoyl-CoA <=> 4 CoA + Pinosylvin + 4 CO2 (R02505)

[Pathways]
* Stilbenoid, diarylheptanoid and gingerol biosynthesis (rn00945)
* Biosynthesis of secondary metabolites (rn01110)

[Orthologs]
* pinosylvin synthase [EC:2.3.1.146] (K13231)
* stilbene synthase [EC:2.3.1.95] (K13232)
